Cytosol aminopeptidase (gene LAP3, UniProt P00727, BMDBP00499)

Organism: Bos taurus
Type: enzyme
EC: 3.4.11.1, 3.4.13.23, 3.4.11.5
General function: Amino acid transport and metabolism
Specific function: Presumably involved in the processing and regular turnover of intracellular proteins. Catalyzes the removal of unsubstituted N-terminal amino acids from various peptides.

Associated metabolites:
L-Proline; Magnesium; Zinc; Manganese